Organism: Bacillus pumilus SAFR-032
Source: RegPrecise 3
Regulator type: RNA regulatory element
Size: 2 genes in 1 operons
Method: comparative genomics reconstruction; positions are relative to the first gene's start codon

Regulated operons:
Operon cysE-cysS
  Element: GGAAATCGTTGCGAG... at -311 (score 101.5)
  cysE (BPUM_0078): Serine acetyltransferase (EC 2.3.1.30)
  cysS (BPUM_0079): Cysteinyl-tRNA synthetase (EC 6.1.1.16)

Regulon: T-box(Cys) regulon
Biological process: Amino acid metabolism
Effector: Cys-tRNA
Regulator family: RF00230
Regulog: T-box(Cys) - Bacillales
